cyp1c2 (ZFIN:ZDB-GENE-050705-1)
GO-CAM causal activity model. Organism: Danio rerio.

Annotated activities:
- cyp1c2 has aromatase activity [PMID 26231923]
- cyp1c2 has coumarin 7-hydroxylase activity [PMID 26231923]
- cyp1c2 has testosterone 6-beta-hydroxylase activity [PMID 26231923]